Source: MetaCyc pathway diagram

Processes:
1. pelargonidin-3-O-β-D-glucoside + UDP-α-D-glucose => pelargonidin-3,5-di-O-β-D-glucoside + UDP
   catalysed by: anthocyanin 5-O-glucosyltransferase (inhibited by p-chloromercuribenzoate); UDP-D-glucose:delphinidin-3-O-β-D-glucoside 5-O-glucosyltransferase [multifunctional] (inhibited by p-chloromercuribenzoate)
2. pelargonidin-3,5-di-O-β-D-glucoside + trans-caffeoyl-CoA => coenzyme A + bisdemalonylsalvianin
   catalysed by: anthocyanidin 3-O-glucoside 6''-O-acyltransferase (inhibited by Al3+, Zn2+, p-chloromercuribenzoate, N-ethylmaleimide, diethylpyrocarbonate)
3. trans-caffeoyl-CoA + pelargonidin-3-O-β-D-glucoside => coenzyme A + pelargonidin 3-O-β-D-caffeoylglucoside
   catalysed by: anthocyanidin 3-O-glucoside 6''-O-acyltransferase (inhibited by N-ethylmaleimide, Al3+, p-chloromercuribenzoate, Zn2+, diethylpyrocarbonate); anthocyanidin glucoside 6''-O-acyltransferase (inhibited by calcium chloride, p-chloromercuribenzoate, zinc dichloride, copper sulfate, iron sulfate)
4. UDP-α-D-glucose + pelargonidin 3-O-β-D-caffeoylglucoside => bisdemalonylsalvianin + UDP
5. bisdemalonylsalvianin + malonyl-CoA => monodemalonylsalvianin + coenzyme A
   catalysed by: anthocyanin 5-O-glucoside-6'''-O-malonyltransferase (inhibited by Cu2+, caffeate, acetyl-CoA, diethylpyrocarbonate, Hg2+, 4-coumarate, N-ethylmaleimide)
6. malonyl-CoA + monodemalonylsalvianin => salvianin + coenzyme A
   catalysed by: anthocyanin 5-O-glucoside-4'''-O-malonyltransferase (inhibited by N-ethylmaleimide, Zn2+, Cu2+, acetyl-CoA, coenzyme A, Hg2+, caffeate, diethylpyrocarbonate, Cd2+, bisdemalonylsalvianin)

Pathway name: salvianin biosynthesis

Identifier: PWY-5268
